Organism: Thermotoga petrophila (strain ATCC BAA-488 / DSM 13995 / JCM 10881 / RKU-1)

Sub-pathway: isopentenyl diphosphate from 1-deoxy-D-xylulose 5-phosphate
Step 1 of 6: 1-deoxy-D-xylulose 5-phosphate reductoisomerase, gene dxr (Tpet_0038), UniProt A5IIP4, EC 1.1.1.267
  1-deoxy-D-xylulose 5-phosphate + NADPH + H(+) => 2-C-methyl-D-erythritol 4-phosphate + NADP(+) [RHEA:13717]
  Cofactors: Mg(2+), Mn(2+)
  Evidence for the pathway: by sequence model
Step 2 of 6: 2-C-methyl-D-erythritol 4-phosphate cytidylyltransferase, gene ispD (Tpet_1390), UniProt A5IMI1, EC 2.7.7.60
  2-C-methyl-D-erythritol 4-phosphate + CTP + H(+) = 4-CDP-2-C-methyl-D-erythritol + diphosphate [RHEA:13429]
  Function: Catalyzes the formation of 4-diphosphocytidyl-2-C-methyl-D-erythritol from CTP and 2-C-methyl-D-erythritol 4-phosphate (MEP).
  Evidence for the pathway: by sequence model
Step 3 of 6: 4-diphosphocytidyl-2-C-methyl-D-erythritol kinase, gene ispE (Tpet_1400), UniProt A5IMJ0, EC 2.7.1.148
  4-CDP-2-C-methyl-D-erythritol + ATP = 4-CDP-2-C-methyl-D-erythritol 2-phosphate + ADP + H(+) [RHEA:18437]
  Function: Catalyzes the phosphorylation of the position 2 hydroxy group of 4-diphosphocytidyl-2C-methyl-D-erythritol.
  Evidence for the pathway: by sequence model
Step 5 of 6: 4-hydroxy-3-methylbut-2-en-1-yl diphosphate synthase (flavodoxin), gene ispG (Tpet_0036), UniProt A5IIP2, EC 1.17.7.3
  (2E)-4-hydroxy-3-methylbut-2-enyl diphosphate + oxidized [flavodoxin] + H2O + 2 H(+) = 2-C-methyl-D-erythritol 2,4-cyclic diphosphate + reduced [flavodoxin] [RHEA:43604]
  Cofactors: [4Fe-4S] cluster
  Evidence for the pathway: by sequence model
Step 6 of 6: 4-hydroxy-3-methylbut-2-enyl diphosphate reductase, gene ispH (Tpet_1350), UniProt A5IME1, EC 1.17.7.4
  isopentenyl diphosphate + 2 oxidized [2Fe-2S]-[ferredoxin] + H2O = (2E)-4-hydroxy-3-methylbut-2-enyl diphosphate + 2 reduced [2Fe-2S]-[ferredoxin] + 2 H(+) [RHEA:24488]
  dimethylallyl diphosphate + 2 oxidized [2Fe-2S]-[ferredoxin] + H2O = (2E)-4-hydroxy-3-methylbut-2-enyl diphosphate + 2 reduced [2Fe-2S]-[ferredoxin] + 2 H(+) [RHEA:24825]
  Cofactors: [4Fe-4S] cluster
  Evidence for the pathway: by sequence model

Pathway: isopentenyl diphosphate biosynthesis via DXP pathway (isoprenoid biosynthesis) in Thermotoga petrophila (strain ATCC BAA-488 / DSM 13995 / JCM 10881 / RKU-1).
